Putative Neuropeptide–Mast Cell–Myofibroblast Signaling Pathway
Immunohistochemical Analysis of Capsular Contracture in Silicone Implant Rhinoplasty. Woongsang Sunwoo, et al. JAMA Facial Plast Surg. 2017 Sep;19(5):436-437. PMC5815115, Figure 2

Surgery-induced injury activates mast cells and fibroblasts by neuropeptide signaling. In at-risk patients, persistent noxious and mechanical stimuli caused by the presence of a silicone prosthesis results in continued neuropeptide synthesis and chronic activation of myofibroblasts. Over time, collagen hyperplasia and extracellular matrix (ECM) contraction result in nasal contracture. α-SMA indicates alpha-smooth muscle actin; PDGF, platelet-derived growth factor; and TGF-β1, transforming growth factor-beta 1.

Automatic matches of the figure's words to Homo sapiens gene names (unchecked): PDGFA, PDGFC, TPSD1, PDGFD, TGFB1, TPSG1, TPSB2, PDGFB, TPSAB1
